Reaction: UDP + estrone 3-O-(beta-D-glucuronate) + H(+) = UDP-alpha-D-glucuronate + estrone
Mass and charge balanced.

The same reaction in each source database:
- BiGG: Estrone 3-glucosiduronic acid + UDP C9H11N2O12P2 = Estrone cytosol + UDP-D-glucuronate
- KEGG: Estrone + UDP-glucuronate <=> Estrone glucuronide + UDP
- Rhea: estrone + UDP-alpha-D-glucuronate = estrone 3-O-(beta-D-glucuronate) + UDP + H(+)
- ModelSEED: UDPglucuronate + Estrone = UDP + Estrone glucuronide
- VMH: estrone + UDP-D-glucuronate => estrone 3-glucosiduronic acid + UDP

Names: UDP-glucuronosyltransferase 1-10 precursor, microsomal; UDPglucuronate beta-D-glucuronosyltransferase(acceptor-unspecific); R02358; glucuronosyltransferase
EC numbers: 2.4.1.17 (glucuronosyltransferase)
Source identifiers: BiGG UGT1A1r, KEGG R02358, Rhea 52476, ModelSEED rxn01697, VMH UGT1A1r
MetaNetX MNXR188966
